Pathway figure: Natural Alkaloid, 6-Hydroxymethyldihydronitidine, Suppresses Tumor Progression by Co-Regulating Apoptosis, Ferroptosis, and FAK Pathways
Paper: A Natural Alkaloid, 6-Hydroxymethyldihydronitidine, Suppresses Tumor Progression by Co-Regulating Apoptosis, Ferroptosis, and FAK Pathways. Haojing Jiang, et al. Biomolecules. 2025 Jun;15(6). PMC12190358, S2
Possible Homo sapiens genes, matched automatically to the figure's text: PTK2, AKT1, AKT2, AKT3, MMP2, MMP9, EPHB2, MAPK1, MAPK3

Caption: Signaling pathway of 6-HMDN-mediated inhibition of tumor cell migration
